Members of one enzyme class:

- acetate kinase. acetate + ATP = acetyl phosphate + ADP
- carbamate kinase. hydrogencarbonate + NH4(+) + ATP = carbamoyl phosphate + ADP + H2O + H(+)
- phosphoglycerate kinase. (2R)-3-phosphoglycerate + ATP = (2R)-3-phospho-glyceroyl phosphate + ADP
- aspartate kinase. L-aspartate + ATP = 4-phospho-L-aspartate + ADP
- Transferred entry: 6.3.4.16 (carbamoyl-phosphate synthase (ammonia))
- formate kinase. formate + ATP = formyl phosphate + ADP
- butyrate kinase. butanoate + ATP = butanoyl phosphate + ADP
- acetylglutamate kinase. N-acetyl-L-glutamate + ATP = N-acetyl-L-glutamyl 5-phosphate + ADP
- Transferred entry: 6.3.5.5 (carbamoyl-phosphate synthase (glutamine-hydrolyzing))
- phosphoglycerate kinase (GTP). (2R)-3-phosphoglycerate + GTP = (2R)-3-phospho-glyceroyl phosphate + GDP
- glutamate 5-kinase. L-glutamate + ATP = L-glutamyl 5-phosphate + ADP
- acetate kinase (diphosphate). acetate + diphosphate = acetyl phosphate + phosphate
- Deleted entry
- branched-chain-fatty-acid kinase. 2-methylpropanoate + ATP = 2-methylpropanoyl phosphate + ADP
- propionate kinase. propanoate + ATP = propanoyl phosphate + ADP
- 2-phosphoglycerate kinase. (2R)-2-phosphoglycerate + ATP = (2R)-2,3-bisphosphoglycerate + ADP + H(+)
- [amino-group carrier protein]-L-2-aminoadipate 6-kinase. [amino-group carrier protein]-C-terminal-N-(1,4-dicarboxybutan-1-yl)-L-glutamine + ATP = [amino-group carrier protein]-C-terminal-N-(1-carboxy-5-phosphooxy-5-oxopentan-1-yl)-L-glutamine + ADP
- fatty acid kinase. a fatty acid + ATP = a fatty acyl phosphate + ADP
- [amino-group carrier protein]-L-glutamate 6-kinase. [amino-group carrier protein]-C-terminal-gamma-(L-glutamyl)-L-glutamate + ATP = [amino-group carrier protein]-C-terminal-gamma-(5-phospho-L-glutamyl)-L-glutamate + ADP

These make up enzyme class EC 2.7.2.-: Transferases > Transferring phosphorus-containing groups > Phosphotransferases with a carboxy group as acceptor.
